FOXP3: pathway-derived functional interactions
Reactome functional interaction network. Organism: Homo sapiens.

FOXP3 inhibits (-) and is acted on by [activation, inhibition, shared input] FOS, JUN.
FOXP3 is acted on by [activation, same complex, shared input] NFATC2.
FOXP3 is functionally linked, without direction, to [activation, inhibition, same complex, shared input] CBFB, RUNX1.